MNXR151546: 1,2-dihydrodihydroxybenzoate dehydrogenase

Reaction: NADH + CO2 + catechol = Cis-1,2-Dihydroxycyclohexa-3,5-diene-1-carboxylate + NAD(+)
Not balanced or not checked.
Compounds:
- NADH (MNXM10; chebi:57945), C21H27N7O14P2, charge -2, SMILES NC(=O)C1=CN([C@@H]2O[C@H](COP(=O)([O-])OP(=O)([O-])OC[C@H]3O[C@@H](N4C=NC5=C4N=CN=C5N)[C@H](O)[C@@H]3O)[C@@H](O)[C@H]2O)C=CC1
- CO2 (MNXM13; chebi:16526), CO2, charge 0, SMILES O=C=O
- catechol (MNXM731896; chebi:18135), C6H6O2, charge 0, SMILES OC1=CC=CC=C1O
- Cis-1,2-Dihydroxycyclohexa-3,5-diene-1-carboxylate (MNXM729372; biggM:bz12diol)
- NAD(+) (MNXM8; chebi:57540), C21H26N7O14P2, charge -1, SMILES NC(=O)C1=CC=C[N+]([C@@H]2O[C@H](COP(=O)([O-])OP(=O)([O-])OC[C@H]3O[C@@H](N4C=NC5=C4N=CN=C5N)[C@H](O)[C@@H]3O)[C@@H](O)[C@H]2O)=C1
EC numbers: 1.3.1.25 (1,6-dihydroxycyclohexa-2,4-diene-1-carboxylate dehydrogenase)

The same reaction in each source database:
- BiGG BZDIOLDH (1,2-dihydrodihydroxybenzoate dehydrogenase): CO2 CO2 + Nicotinamide adenine dinucleotide - reduced + Catechol = Nicotinamide adenine dinucleotide + Cis-1,2-Dihydroxycyclohexa-3,5-diene-1-carboxylate
